LRRK2 regulates cell biological functions important for neurogenesis
LRRK2: an éminence grise of Wnt-mediated neurogenesis?. Daniel C. Berwick, et al. Front Cell Neurosci. 2013;7:82. PMC3668263, F2

LRRK2 regulates cell biological functions important for neurogenesis. Several lines of evidence support roles for LRRK2 in microtubule function, endocytosis/vesicle trafficking and autophagy. LRRK2 is likely to impact upon neurite outgrowth and the latter stages of neurogenesis through direct association with membrane structures and microtubules and/or regulation of signaling pathways. In addition, LRRK2 has been implicated in proliferation and may therefore also govern early stages of neurogenesis. The interaction between microtubule function, vesicle trafficking, autophagy and proliferation and the canonical Wnt pathway is depicted but other pathways are likely to play additional roles.

Possible Homo sapiens genes, matched automatically to the figure's text: LRRK2, APC, LRP6, LRP5
